EC 1.13.11.35: pyrogallol 1,2-oxygenase

Class: Oxidoreductases (EC 1.-.-.-) > Acting on single donors with incorporation of molecular oxygen (oxygenases). The oxygen incorporated need not be derived from O2 (EC 1.13.-.-) > With incorporation of two atoms of oxygen (EC 1.13.11.-)
Reaction catalysed:
- 1,2,3-trihydroxybenzene + O2 = (2Z,4E)-2-hydroxyhexa-2,4-dienedioate + 2 H(+)
Rhea reactions: 1,2,3-trihydroxybenzene + O2 = (2Z,4E)-2-hydroxyhexa-2,4-dienedioate + 2 H(+) (RHEA:19673)
